unm_tw212c (ZFIN:ZDB-GENE-070117-236)
GO-CAM causal activity model. Organism: Danio rerio.

Annotated activities:
- ZDB-GENE-070117-236 acts causally upstream of or within developmental pigmentation [mutant phenotype: PMID 9007256]